Biosynthetic pathways for the production of PUFAs
Metabolic Engineering of Oleaginous Yeasts for Production of Fuels and Chemicals. Shuobo Shi, et al. Front Microbiol. 2017;8:2185. PMC5682390, F2

Biosynthetic pathways for the production of PUFAs. Underlined are PUFAs produced by oleaginous yeasts. The pathway can be classified into a Δ6-desaturase pathway or a Δ9-elongase and Δ8-desaturase pathways (the Δ9 pathway). In the Δ6 pathway, the first step is the Δ6 desaturase to covert the LA and/or ALA to GLA and/or STA; the second step is the C18/20 elongase to convert the GLA and/or STA to DGLA and/or ETA. In the Δ9 pathway, the first step is the Δ9 elongase to convert LA and/or ALA to EDA and/or ETE; the second step is the Δ8 desaturase to convert EDA and/or ETE to DGLA and/or ETA. The last two steps are the same between these two pathways. ALA, α-linolenic acid; ARA, arachidonic acid; DGLA, dihomo-γ-linolenic acid; DHA, docosahexaenoic acid; DPA, docosapentaenoic acid; EDA, eicosadienoic acid; EPA, ω-3 eicosapentaenoic acid; ETA, eicosatetraenoic acid; ETE, eicosatrienoic acid; GLA, γ-linolenic acid; STA, stearidonic acid; LA, linoleic acid.
